Subunit: PLOD3
Organism: Homo sapiens

Complexes listed under this subunit:
- PLOD3 x4, COLGALT1 x4 [PDB; PDB:8zgc, PDB:8zgh, PDB:8zge, PDB:8zgg]
- HT_DM_Cluster364: PLOD2, PLOD3, PLOD1, GBE1 [Compleat; PMID 22036573]
- ADIPOQ-PLOD3-GLT25D1 complex: PLOD3, ADIPOQ, COLGALT1 [CORUM; PMID 28428430]